Regulon: SMb20014 regulon
Organism: Sinorhizobium meliloti 1021
Source: RegPrecise 3
Regulator type: Transcription factor
Regulation mode: repressor
Size: 6 genes in 1 operons
Method: comparative genomics reconstruction; positions are relative to the first gene's start codon
Biological process: Sugar utilization
Regulator family: LacI
Regulator locus tag: SMb20014
Regulog: SMb20014 - Rhizobiales

Regulated operons:
Operon SMc20018-SMc20017-SMb20016-SMb20015-SMb20014-SMb0013
  Site: GATTGAAATCGATTACATTT at -57 (score 6)
  SMc20018 (SMb20018): Sugar ABC transporter, substrate-binding protein
  SMc20017 (SMb20017): Sugar ABC transporter, ATP-binding protein
  SMb20016: Sugar ABC transporter, inner membrane protein
  SMb20015: Sugar ABC transporter, inner membrane protein
  SMb20014: Transcriptional regulator, LacI family
  SMb0013 (SMb20013): Dehydrogenase, putative
